SynGO synapse annotation of Kcnj2
Organism: Rattus norvegicus
Type: Gene Ontology causal activity model
Rationale: Fig.5+6: "Label in spines was associated with bothsynaptic and nonsynaptic membrane (Figs. 5E,F, 6A),with no obvious preference". Experimental description: - "The analysis was performed on Sprague-Dawley rats..."
Gene products: Kcnj2

Annotated activities:
1. activity of Kcnj2 [PMID 18076085]
   occurs in: postsynaptic membrane (part of glutamatergic synapse (part of cerebral hemisphere)) [PMID 18076085]